Thromboxane A2 (cpd01480) in ModelSEED biochemistry

formula C20H31O5, charge -1, mass 351.0; SMILES CCCCC[C@H](O)/C=C/[C@H]1O[C@H]2C[C@H](O2)[C@@H]1C/C=C\CCCC(=O)[O-]; InChIKey DSNBHJFQCNUKMA-SCKDECHMSA-M

Synonyms: (5Z, 9alpha,11 alpha,13E,15S)-9,11-epoxy-15-hydroxythromboxa- 5,13-dien-1-oic acid; (5Z,13E)-(15S)-9alpha,11alpha-Epoxy-15-hydroxythromboxa-5,13- dienoate; (5Z,13E)-(15S)-9alpha,11alpha-Epoxy-15-hydroxythromboxa-5,13-dienoate; (5Z,13E)-(15S)-9alpha,11alpha-epoxy-15-hydroxythromboxa-5,13-dienoate; (5Z,13E,15S)-9alpha,11alpha-epoxy-15-hydroxythromboxa-5,13-dien-1-oate; (5Z,9alpha,11alpha,13E,15S)-9,11-Epoxy-15-hydroxythromboxa-5,13- dien-1-oic acid; (5Z,9alpha,11alpha,13E,15S)-9,11-Epoxy-15-hydroxythromboxa-5,13-dien-1-oic acid; TXA2

KEGG C02198; MetaCyc ALPHA11-ALPHA-EPOXY-15-HYDROXYTHROMBA; ChEBI 57445; BiGG txa2

Formed in:
- Prostaglandin H2 <=> Thromboxane A2 (rxn01625, EC 5.3.99.5)
Consumed in:
- H2O + Thromboxane A2 <=> Thromboxane B2 (rxn02734)
- O2 + Thromboxane A2 + reduced [NADPH--hemoprotein reductase] <=> H2O + H+ + 19-hydroxy-thromboxane A2 + oxidized [NADPH--hemoprotein reductase] (rxn53601)
- O2 + Thromboxane A2 + reduced [NADPH--hemoprotein reductase] <=> H2O + H+ + 18-hydroxy-thromboxane A2 + oxidized [NADPH--hemoprotein reductase] (rxn53602)
- H2O + Thromboxane A2 <=> thromboxane B2 (rxn60418)